L-tryptophan biosynthesis in Thermus thermophilus (strain ATCC BAA-163 / DSM 7039 / HB27)

Class: Amino-acid biosynthesis

Sub-pathway: L-tryptophan from chorismate
Step 2 of 5: Anthranilate phosphoribosyltransferase, gene trpD (TT_C1491), UniProt Q72HJ6, EC 2.4.2.18
  N-(5-phospho-beta-D-ribosyl)anthranilate + diphosphate = 5-phospho-alpha-D-ribose 1-diphosphate + anthranilate [RHEA:11768]
  Cofactors: Mg(2+)
  Evidence for the pathway: by sequence model
Step 5 of 5: Tryptophan synthase alpha chain, gene trpA (TT_C0729), UniProt P16608, EC 4.2.1.20
  (1S,2R)-1-C-(indol-3-yl)glycerol 3-phosphate + L-serine = D-glyceraldehyde 3-phosphate + L-tryptophan + H2O [RHEA:10532]
  Evidence for the pathway: by sequence model
Step 5 of 5: Tryptophan synthase beta chain, gene trpB (TT_C0730), UniProt P16609, EC 4.2.1.20
  (1S,2R)-1-C-(indol-3-yl)glycerol 3-phosphate + L-serine = D-glyceraldehyde 3-phosphate + L-tryptophan + H2O [RHEA:10532]
  Cofactors: pyridoxal 5'-phosphate
  Function: The beta subunit is responsible for the synthesis of L-tryptophan from indole and L-serine.
